# CBX8
Organism: Homo sapiens

Complexes listed under this subunit:
- CBX8 x2 [PDB; PDB:3i91]
- MLLT3, CBX8 [PDB; PDB:2n4q]
- AFF1-MLLT1-CBX8 complex: AFF1, MLLT1, CBX8 [CORUM, Compleat; PMID 15856011]